MNXR203736: reaction in the MetaNetX namespace

Reaction: reduced [NADPH--hemoprotein reductase] + a long-chain fatty aldehyde + O2 = oxidized [NADPH--hemoprotein reductase] + CO2 + a long-chain alkane + H2O
Not balanced or not checked.
Compounds:
- reduced [NADPH--hemoprotein reductase] (MNXM1090405; rheaG:11964)
- a long-chain fatty aldehyde (MNXM726974; chebi:17176), CHO*, charge 0, SMILES [*]C=O
- O2 (MNXM735438; chebi:15379), O2, charge 0, SMILES O=O
- oxidized [NADPH--hemoprotein reductase] (MNXM1090406; rheaG:11965)
- CO2 (MNXM13; chebi:16526), CO2, charge 0, SMILES O=C=O
- a long-chain alkane (MNXM728966; chebi:83563), H4*, charge 0, SMILES [H][*]([H])([H])[H]
- H2O (WATER; mnx:WATER), H2O, charge 0, SMILES [H]O[H]

The same reaction in each source database:
- Rhea 83563: a long-chain fatty aldehyde + reduced [NADPH--hemoprotein reductase] + O2 = a long-chain alkane + oxidized [NADPH--hemoprotein reductase] + CO2 + H2O + H(+)
